Compound: 6-Hydroxynicotinate
KEGG compound C01020
Also called: 6-Hydroxynicotinic acid

Properties:
Formula: C6H5NO3
Exact mass: 139.0269
Mol weight: 139.11

Reactions:
Oxygen + 6-Hydroxynicotinate + Reduced acceptor <=> 2,5-Dihydroxypyridine + CO2 + Acceptor + H2O (R00047, EC 1.14.99.-)
Nicotinate + NADP+ + H2O <=> 6-Hydroxynicotinate + NADPH + H+ (R01720, EC 1.17.1.5)
6-Hydroxynicotinate + Reduced ferredoxin <=> 6-Oxo-1,4,5,6-tetrahydronicotinate + Oxidized ferredoxin (R03164, EC 1.3.7.1)
6-Hydroxynicotinate + H2O + Oxygen <=> 2,6-Dihydroxynicotinate + Hydrogen peroxide (R07221, EC 1.17.3.3)
6-Hydroxynicotinate + NADH + Oxygen + H+ <=> 2,5-Dihydroxypyridine + NAD+ + CO2 + H2O (R08764, EC 1.14.13.114)
Nicotinate + H2O + 2 Ferricytochrome <=> 6-Hydroxynicotinate + 2 Ferrocytochrome + 2 H+ (R09473, EC 1.17.2.1)

Pathways:
Nicotinate and nicotinamide metabolism (map00760)
Metabolic pathways (map01100)
Microbial metabolism in diverse environments (map01120)

Modules:
Nicotinate degradation, nicotinate => fumarate (M00622)

Classification:
Phytochemical compounds > Alkaloids > Alkaloids derived from nicotinic acid > Pyridine alkaloids

Cross-references:
CAS: 5006-66-6
PubChem: 4265
ChEBI: 16168
KNApSAcK: C00007415
PDB-CCD: OA7[PDBj]
J-GLOBAL: J208I
